bisindolylmaleimide IX
Rattus norvegicus, Comparative Toxicogenomics Database, MeSH C467001

Interactions in context:
- bisindolylmaleimide IX inhibits the reaction [Isoflurane results in increased phosphorylation of PTK2 protein] (PMID 15194624)
- bisindolylmaleimide IX inhibits the reaction [Thiopental results in increased phosphorylation of PTK2 protein] (PMID 15194624)
